EC 1.1.1.137, ribitol-5-phosphate 2-dehydrogenase (SABIO-RK enzyme)
Other names: D-ribitol-5-phosphate:NAD(P)+ 2-oxidoreductase; dehydrogenase, ribitol 5-phosphate
Class: Oxidoreductases > Acting on the CH-OH group of donors > With NAD(+) or NADP(+) as acceptor

Reactions measured:
- NAD+ + D-Ribitol 5-phosphate <-> NADH + H+ + D-Ribulose 5-phosphate
- NADP+ + D-Ribitol 5-phosphate <-> H+ + NADPH + D-Ribulose 5-phosphate